MNXR204143: reaction in the MetaNetX namespace

Reaction: Adenosylcobalamin [side 1] + H(+) [side 1] + ADP [side 1] + phosphate [side 1] = Adenosylcobalamin [side 2] + ATP [side 1] + H2O [side 1]
Mass and charge balanced. Transport between compartments.
Compounds:
- Adenosylcobalamin (MNXM1560923; vmhM:adocbl), C72H100CoN18O17P, charge 0, SMILES [CH2][C@H]1O[C@@H](N2C=NC3=C(N)N=CN=C32)[C@H](O)[C@@H]1O.[Co+2].[H]/N=C(\O)C[C@H]1[C@H]2N=C(C(C)=C3N=C(C=C4N=C(C(C)=C5N[C@]2(C)[C@@](C)(C/C(O)=N/[H])[C@@H]5CC/C([O-])=N\[H])[C@@](C)(C/C(O)=N\[H])[C@@H]4CC/C([O-])=N\[H])C(C)(C)[C@@H]3CC/C([O-])=N\[H])[C@]1(C)CCC(O)=NC[C@@H](C)OP(=O)(O)O[C@H]1[C@@H](O)[C@@H]([N+]2=CNC3=C2C=C(C)C(C)=C3)O[C@@H]1CO
- H(+) (MNXM1; mnx:PROTON), H, charge 1, SMILES [H+]
- ADP (MNXM40333; chebi:456216), C10H12N5O10P2, charge -3, SMILES NC1=NC=NC2=C1N=CN2[C@@H]1O[C@H](COP(=O)([O-])OP(=O)([O-])[O-])[C@@H](O)[C@H]1O
- phosphate (MNXM9; chebi:43474), HO4P, charge -2, SMILES [H]OP(=O)([O-])[O-]
- ATP (MNXM3; chebi:30616), C10H12N5O13P3, charge -4, SMILES NC1=NC=NC2=C1N=CN2[C@@H]1O[C@H](COP(=O)([O-])OP(=O)([O-])OP(=O)([O-])[O-])[C@@H](O)[C@H]1O
- H2O (WATER; mnx:WATER), H2O, charge 0, SMILES [H]O[H]

The same reaction in each source database:
- VMH ADOCBLabc: Water [cytosol] + ATP [cytosol] + Adenosylcobalamin [extracellular] => h [cytosol] + ADP [cytosol] + hydrogenphosphate [cytosol] + Adenosylcobalamin [cytosol]
- VMH ADOCBLabcpp: Water [cytosol] + ATP [cytosol] + Adenosylcobalamin [periplasm] => h [cytosol] + ADP [cytosol] + hydrogenphosphate [cytosol] + Adenosylcobalamin [cytosol]
